# 3-isopropylmalate dehydratase
KEGG ortholog K01702
Symbol: LEU1
EC: 4.2.1.33

[Reactions catalysed]
* alpha-Isopropylmalate <=> 2-Isopropylmaleate + H2O (R03968)
* (2R,3S)-3-Isopropylmalate <=> 2-Isopropylmaleate + H2O (R04001)
* (2R,3S)-3-Isopropylmalate <=> alpha-Isopropylmalate (R10170)

[Pathways]
* Valine, leucine and isoleucine biosynthesis (map00290)
* Metabolic pathways (map01100)
* Biosynthesis of secondary metabolites (map01110)
* 2-Oxocarboxylic acid metabolism (map01210)
* Biosynthesis of amino acids (map01230)

[Modules]
* Leucine biosynthesis, 2-oxoisovalerate => 2-oxoisocaproate (M00432)

[Functional classification]
* Enzymes > 4. Lyases > 4.2  Carbon-oxygen lyases > 4.2.1  Hydro-lyases > 4.2.1.33  3-isopropylmalate dehydratase
* Enzymes of 2-oxocarboxylic acid metabolism [br01601.html] > 2-Oxoacid chain elongation

[Genes in model organisms]
* Saccharomyces cerevisiae (budding yeast): LEU1
* Schizosaccharomyces pombe (fission yeast): leu2

[Cross-references]
* COG: COG0065 COG0066
* GO: 0003861

[References]
* Kohlhaw GB. Leucine biosynthesis in fungi: entering metabolism through the back door. Microbiol Mol Biol Rev 67:1-15, table of contents (2003) doi:10.1128/MMBR.67.1.1-15.2003
